Reaction: N-(3-Oxobutanoyl)-L-homoserine (MNXM168390) = N-(3-oxo-butanoyl)-homoserine lactone (MNXM168391) + H2O (WATER)
Not balanced or not checked.

The same reaction in each source database:
- SABIO-RK: H2O + N-(3-Oxobutanoyl)-L-homoserine lactone = N-(3-Oxobutanoyl)-L-homoserine

Names: quorum-quenching N-acyl-homoserine lactonase
EC numbers: 3.1.1.81 (quorum-quenching N-acyl-homoserine lactonase)
Source identifiers: SABIO-RK 13602
MetaNetX MNXR132166
